Pathway figure: Improving the Yield and Quality of Daptomycin in Streptomyces roseosporus by Multilevel Metabolic Engineering
Paper: Improving the Yield and Quality of Daptomycin in Streptomyces roseosporus by Multilevel Metabolic Engineering. Zhong-Yuan Lyu, et al. Front Microbiol. 2022;13:872397. PMC9058172, F1

Caption: The overview map of metabolic engineering strategies for improving daptomycin production and quality in Streptomyces roseosporus (S. roseosporus) L2790. In this study, the multilevel engineering strategies included enhancement of Kyn precursor supply (level 1), reconstruction of the regulatory pathway (level 2), byproduct engineering (level 3), multicopy of BGC (level 4), and fermentation process engineering (level 5). Kyn, kynurenine; 3-MeGlu, 3′-methylglutamic acid; 6 aa, six amino acids (Orn 6, Asp 7, D-Ala 8, Asp 9, Gly 10, D-Ser 11); 5 aa, five amino acids (Trp 1, D-Asn 2, Asp 3, Thr 4, Gly 5); DA, decanoic acid; NRPS, non-ribosomal peptide synthetase; BGC, biosynthetic gene cluster; VHb, Vitreoscilla hemoglobin; Vgb2, a gene encoding protein VHb; pSOK804, an overexpression vector; dptE, dptF, dptA, dptBC, and dptD are the genes locating in daptomycin BGC and being involved in the biosynthesis of daptomycin; for level 2, the “X” indicates a block of negative regulation; for level 3, the “X” indicates deletion of the relevant genes.
